Reaction: AH2 (MNXM1102421) + 4-hydroxyphenylglyoxylate (MNXM2085) = (S)-4-hydroxymandelate (MNXM1301) + A (MNXM35)
Not balanced or not checked.
Compounds:
- AH2 (MNXM1102421; seedM:cpd11610)
- 4-hydroxyphenylglyoxylate (MNXM2085; chebi:58586), C8H5O4, charge -1, SMILES O=C([O-])C(=O)C1=CC=C(O)C=C1
- (S)-4-hydroxymandelate (MNXM1301; chebi:17210), C8H7O4, charge -1, SMILES O=C([O-])[C@@H](O)C1=CC=C(O)C=C1
- A (MNXM35; chebi:13193), H4*, charge 0, SMILES [H][*]([H])([H])[H]

The same reaction in each source database:
- ModelSEED: (S)-4-Hydroxymandelate + A = 4-Hydroxybenzoylformate + AH2

Names: R04160; (S)-mandelate dehydrogenase
EC numbers: 1.1.99.31 ((S)-mandelate dehydrogenase)
Source identifiers: ModelSEED rxn06609
MetaNetX MNXR135300
